Metabolic pathways associated with 5-HT
Immunomodulatory Effects Mediated by Serotonin. Rodrigo Arreola, et al. J Immunol Res. 2015;2015:354957. PMC4417587, Figure 1

Metabolic pathways associated with 5-HT. The metabolic pathways branching from the catabolism of tryptophan are shown. Green and brown branches show kynurenine pathways from tryptophan. The dark blue branch displays the 5-HT generation pathway while the red branch displays the melatonin generation pathway (solid line) and the melatonin catabolism pathway (dashed lines). The 5-HT catabolism pathways are depicted in blue, purple, and cyan dotted lines. The most relevant compounds are circled with dotted lines and underlined compounds have no demonstrated effects. An additional catabolic pathway marked in pink from 5-hydroxy-L-tryptophan generates 5-hydroxy-kynurenine and 5-hidroxy-kynurenamine family compounds (paths C05648 and C05647), which have no demonstrated biological effects. The compounds in these pathways are denoted by their “Kyoto Encyclopedia of Genes and Genomes” (KEGG) code (http://www.genome.jp/kegg/). Enzymes with their classification codes (EC, http://www.chem.qmul.ac.uk/iubmb/enzyme/) and UNIPROT gene names are shown in squares. The shading arrows show the most studied pathways.

Text mining of the figure suggests these Homo sapiens genes: IDO2, IDO1, TDO2, TPH2, TPH1, DDC, AFMID, INMT, KMO, MAOB, MAOA, AADAT, AANAT, ALDH2, ALDH3A2, KYNU, ASMT, HAAO
